MIR1909 (Homo sapiens): relations recorded in Comparative Toxicogenomics Database

MIR1909 is affected by paracetamol [PMID 25092309]; sodium fluoride [PMID 26339601].